Data on one enzyme class from the literature (BRENDA)
Reaction: androsterone + NAD(P)+ = 5alpha-androstane-3,17-dione + NAD(P)H + H+

Lau, P.C.K.; Layne, D.S.; Williamson, D.G. A 3(17) alpha-hydroxysteroid dehydrogenase of female rabbit kidney cytosol. Purification and characterization of multiple forms of the enzyme (1982), J. Biol. Chem., 257, 9444-9449.
Organisms: Oryctolagus cuniculus
Substrates and products: 17alpha-estradiol + NAD(P)+ -> estrone + NAD(P)H; 17alpha-estradiol 3-glucuronide + NAD(P)+ -> estrone 3-glucuronide + NAD(P)H; 3alpha-hydroxy-5alpha-androstan-17-one + NAD(P)+ -> 5alpha-androstan-3,17-dione + NAD(P)H (i.e. androsterone); 5alpha-androstan-3alpha,17beta-diol + NAD(P)+ -> 17beta-hydroxy-5alpha-androstan-3-one + NAD(P)H; epitestosterone + NAD(P)+ -> androst-4-en-3,17-dione + NAD(P)H + H+
Cofactors: NAD+ (low activity); NADH (low activity); NADP+ (preferred); NADPH (preferred)
Localisation: cytosol
Source tissue: kidney
Subunits: monomer (1 * 40000, female rabbit, form IB, 1 * 41000, female rabbit, forms II and III, SDS-PAGE)
Molecular weight: 40000 Da (female rabbit, form IB, gel filtration); 41000 Da (female rabbit, forms II and III, gel filtration)
Storage: -20°C
Purification: female, 4 forms of enzyme

Lau, P.C.K.; Layne, D.S.; Williamson, D.G. Comparison of the multiple forms of the soluble 3(17)alpha-hydroxysteroid dehydrogenases of female rabbit kidney and liver (1982), J. Biol. Chem., 257, 9450-9456.
Organisms: Oryctolagus cuniculus
Substrates and products: 17alpha-estradiol + NAD(P)+ <=> estrone + NAD(P)H; 17alpha-estradiol 3-glucuronide + NAD(P)+ <=> estrone 3-glucuronide + NAD(P)H; 3alpha-hydroxy-5alpha-androstan-17-one + NAD(P)+ -> 5alpha-androstan-3,17-dione + NAD(P)H; 5alpha-androstan-3alpha,17beta-diol + NAD(P)+ <=> 17beta-hydroxy-5alpha-androstan-3-one + NAD(P)H (product: i.e. 5alpha-dihydrotestosterone); epitestosterone + NAD(P)+ <=> androst-4-en-3,17-dione + NAD(P)H + H+; estrone 3-sulfate + NAD(P)H -> 17alpha-estradiol 3-sulfate + NAD(P)+
Cofactors: NAD+; NADH (low activity); NADP+ (preferred); NADPH (preferred)
Inhibitors (-): androsterone (competitive vs. epitestosterone)
KM: 0.00053 mM for Epitestosterone (liver isozyme IB); 0.00061 mM for Epitestosterone (kidney isozyme II); 0.0012 mM for androsterone (liver isozyme IC); 0.0021-0.0024 mM for Epitestosterone (liver isozyme IB, androsterone, kidney, isozyme IB); 0.00291 mM for Epitestosterone (kidney isozyme IB); 0.004-0.0047 mM for androsterone (kidney isozyme II, liver isozyme IB)
Localisation: cytosol
Source tissue: kidney; liver
pH optimum: 6-6.5

Nakagawa, M.; Tsukuda, F.; Nakayama, T.; Matsuura, K.; Hara, A.; Sawada, H. Identification of two dihydrodiol dehydrogenases associated with 3(17)alpha-hydoxysteroid dehydrogenase activity in mouse kidney (1989), J. Biochem., 106, 633-638.
Organisms: Mus musculus
Substrates and products: (R)-1-indanol + NADP+ -> 1-indanone + NADPH (37% of activity with trans-1,2-dihydroxy-3,5-cyclohexadiene); (S)-1-indanole + NADP+ -> 1-indanone + NADPH (7% of activity with trans-1,2-dihydroxy-3,5-cyclohexadiene); 1-acenaphthenol + NADP+ -> 1-acenaphthenone + NADPH (10% of activity with trans-1,2-dihydroxy-3,5-cyclohexadiene); 4-nitrobenzaldehyde + NADPH -> 4-nitrobenzyl alcohol + NADP+ (58% of activity with trans-1,2-dihydroxy-3,5-cyclohexadiene); 5alpha-androstane-3alpha,17beta-diol + NADP+ -> 5alpha-androstane-17beta-ol-3-one + NADPH (7% of activity with trans-1,2-dihydroxy-3,5-cyclohexadiene); 5alpha-pregnan-3alpha,20alpha-diol + NADP+ -> 5alpha-pregnan-20alpha-ol-3-one + NADPH (6% of activity with trans-1,2-dihydroxy-3,5-cyclohexadiene); 5alpha-pregnan-3alpha,21-diol-20-one + NADP+ -> 5alpha-pregnan-21alpha-ol-3,20-dione + NADPH (7% of activity with trans-1,2-dihydroxy-3,5-cyclohexadiene); 5alpha-pregnane-21-ol-3,20-dione + NADPH -> 5beta-pregnane-3alpha,21-diol-20-one + NADP+ (75% of activity with trans-1,2-dihydroxy-3,5-cyclohexadiene); 5alpha-pregnane-3,20-dione + NADPH -> 5alpha-pregnane-3alpha-ol-20-one + NADP+ (10% of activity with trans-1,2-dihydroxy-3,5-cyclohexadiene); 5beta-androstan-17beta-ol-3-one + NADPH -> 5beta-androstan-17beta,3alpha-diol + NADP+ (10% of activity with trans-1,2-dihydroxy-3,5-cyclohexadiene); 5beta-androstane-3,17-dione + NADPH -> 5beta-androstan-3alpha-ol-17-one + NADP+ (10% of activity with trans-1,2-dihydroxy-3,5-cyclohexadiene); 5beta-androstane-3alpha,17beta-diol + NADP+ -> 5beta-androstane-17beta-ol-3-one + NADPH (11% of activity with trans-1,2-dihydroxy-3,5-cyclohexadiene); 5beta-androstane-3alpha-ol-17-one + NADP+ -> 5beta-androstane-3,17-dione + NADPH (9% of activity with trans-1,2-dihydroxy-3,5-cyclohexadiene); 5beta-pregnan-3alpha,20alpha-diol + NADP+ -> 5beta-pregnan-3-one-20alpha-ol + NADPH (26% of activity with trans-1,2-dihydroxy-3,5-cyclohexadiene); 5beta-pregnan-3alpha-ol-20-one + NADP+ -> 5beta-pregnan-3,20-dione + NADPH (19% of activity with trans-1,2-dihydroxy-3,5-cyclohexadiene); 5beta-pregnane-3,20-dione + NADPH + H+ -> 5beta-pregnane-3alpha-ol-20-one + NADP+ (21% of activity with trans-1,2-dihydroxy-3,5-cyclohexadiene); acenaphthenequinone + NADPH -> acenaphthenehydroquinone + NADP+ (44% of activity with trans-1,2-dihydroxy-3,5-cyclohexadiene); androst-4-ene-3,17-dione + NADPH -> androst-4-ene-3alpha-ol-17-one + NADP+ (10% of activity with trans-1,2-dihydroxy-3,5-cyclohexadiene); camphorquinone + NADPH + H+ -> camphorhydroquinone + NADP+ (52% of activity with trans-1,2-dihydroxy-3,5-cyclohexadiene); cis-1,2-dihydroxy-3,5-cyclohexadiene + NADP+ -> catechol + NADPH (60% of activity with trans-1,2-dihydroxy-3,5-cyclohexadiene); cyclohex-2-ene-1-ol + NADP+ -> cyclohex-2-en-1-one + NADPH (9% of activity with trans-1,2-dihydroxy-3,5-cyclohexadiene); cyclohexanone + NADPH -> cyclohexanol + NADP+ (16% of activity with trans-1,2-dihydroxy-3,5-cyclohexadiene); epitestosterone + NADP+ -> testosterone + NADPH + H+ (11% of activity with trans-1,2-dihydroxy-3,5-cyclohexadiene); glycolithocholic acid + NADP+ -> N-[(5beta)-3,24-dioxocholan-24-yl]glycine + NADPH (56% of activity with trans-1,2-dihydroxy-3,5-cyclohexadiene); naphthalene dihydrodiol + NADP+ -> naphthacatechol + NADPH (49% of activity with trans-1,2-dihydroxy-3,5-cyclohexadiene); pyridine-4-ol + NADP+ -> 3H-pyridine-4-one + NADPH (75% of activity with trans-1,2-dihydroxy-3,5-cyclohexadiene); tetrahydrodeoxycorticosterone + NAD+ <=> ?; trans-1,2-dihydroxy-3,5-cyclohexadiene + NADP+ -> catechol + NADPH
Inhibitors (-): 17beta-estradiol (5 mM, 77% inhibition); 5alpha-Androstan-3beta-ol-17-one (1 mM, 80% inhibition); 5alpha-pregnan-3beta-ol-21-one (1 mM, 66% inhibition); 5beta-androstan-3beta-ol-17-one (1 mM, 91% inhibition); 5beta-Pregnan-3beta-ol-20-one (1 mM, 80% inhibition); Barbital (100 mM, 11% inhibition); Dienstrol (1 mM, 22% inhibition); Hexestrol (1 mM, 77% inhibition); Stilbestrol (10 mM, 75% inhibition); testosterone (1 mM, 48% inhibition)
KM: 0.0001 mM for Epitestosterone (cofactor NADP+); 0.0001 mM for 5beta-androstane-3alpha,17beta-diol (cofactor NADP+); 0.0003 mM for 5beta-androstane-3alpha,17beta-diol (cofactor NADP+); 0.0004 mM for glycolithocholic acid (cofactor NADP+); 0.0005 mM for 5beta-pregnane-3alpha,20alpha-diol (cofactor NADP+); 0.0007 mM for 5beta-pregnane-3alpha-ol-20-one (cofactor NADP+); 0.004 mM for NADP+; 0.16 mM for (R)-1-indanol (cofactor NADP+); 0.26 mM for NAD+; 0.77 mM for trans-benzene dihydrodiol (cofactor NADP+); 1.99 mM for cis-benzene dihydrodiol (cofactor NADP+); 2.23 mM for cyclohex-2-ene-1-ol (cofactor NADP+); 2.67 mM for Naphthalene dihydrodiol (cofactor NADP+)
Specific activity: 0.27 µmol/min/mg
Source tissue: kidney
Subunits: monomer (1 * 39000, SDS-PAGE)
Molecular weight: 34000 Da (gel filtration); 39000 Da (1 * 39000, SDS-PAGE)
pH optimum: 6-6.8 (5beta-pregnane-3,20-dione as substrate, cofactor NADPH)
Purification: Q-Sepharose, Matrex Red A, HA-Ultrogel, Sephadex G-100, two enzyme preparations DD1 and DD2 with almost identical properties, products of post-translational or post-mortem modification rather than isoenzymes

Lin, H.K.; Jez, J.M.; Schlegel, B.P.; Peehl, D.M.; Pachter, J.A.; Penning, T.M. Expression and characterization of recombinant type 2: 3alpha-hydroxysteroid dehydrogenase (HSD) from human prostate: demonstration of bifunctional 3alpha/17beta-HSD activity and cellular distribution (1997), Mol. Endocrinol., 11, 1971-1984.
Organisms: Homo sapiens
Substrates and products: (2Z)-2-(5-hydroxy-4,6-dimethyl-2-oxo-1,2-dihydro-3H-indol-3-ylidene)-N,N-di(prop-2-en-1-yl)hydrazinecarbothioamide + NADPH + H+ -> 3alpha-androstanediol + NADP+ (i.e., 5alpha-dihydrotestosterone); 3alpha-androstanediol + NAD(P)+ <=> androsterone + NAD(P)H; 5alpha-dihydrotestosterone + NAD(P)H <=> androstanedione + NAD(P)+; testosterone + NAD(P)+ -> androstenedione + NAD(P)H + H+
KM: 0.012 mM for testosterone; 0.019 mM for (2Z)-2-(5-hydroxy-4,6-dimethyl-2-oxo-1,2-dihydro-3H-indol-3-ylidene)-N,N-di(prop-2-en-1-yl)hydrazinecarbothioamide; 0.026 mM for 5alpha-dihydrotestosterone; 0.048 mM for androsterone
kcat: 0.000367 s-1 for androsterone; 0.0009 s-1 for testosterone; 0.003 s-1 for 5alpha-dihydrotestosterone; 0.00617 s-1 for (2Z)-2-(5-hydroxy-4,6-dimethyl-2-oxo-1,2-dihydro-3H-indol-3-ylidene)-N,N-di(prop-2-en-1-yl)hydrazinecarbothioamide
Specific activity: 0.0035 µmol/min/mg (reduction of 5alpha-dihydrotestosteerone, cofactor NADPH, pH 6.0); 0.0063 µmol/min/mg (oxidation of 3alpha-androstanediol, cofactor NADP+, pH 9.0); 0.0253 µmol/min/mg (reduction of 5alpha-androstanedione, cofactor NADPH, pH 6.0)
Source tissue: brain; liver; placenta; prostate gland; spleen
Cloning: expressed in Escherichia coli

El-Kabbani, O.; Ishikura, S.; Wagner, A.; Schulze-Briese, C.; Hara, A. Crystallization and preliminary X-ray diffraction analysis of mouse 3(17)alpha-hydroxysteroid dehydrogenase (2005), Acta crystallogr. Sect. F, 61, 688-690.
Organisms: Mus musculus
Source tissue: kidney
Subunits: x * 39000, recombinant isozyme AKR1C21, SDS-PAGE
Molecular weight: 39000 Da (x * 39000, recombinant isozyme AKR1C21, SDS-PAGE)
Crystal structure: purified recombinant isozyme AKR1C21, hanging drop vapour diffusion method, 16 mg/ml enzyme in 10 mM Tris-HCl, pH 7.5, and 2 mM 2-mercaptoethanol, mixed with an equal volume of 0.003 ml of reservoir solution containing 0.1 M HEPES, pH 7.5, 10% PEG 6000, 5% 2-methyl-2,4-pentanediol, equilibration against 1 ml reservoir solution, 22°C, 1 week, X-ray diffraction structure determination and analysis at 1.8 A resolution, molecular replacement
Cloning: expression of isozyme AKR1C21 in Escherichia coli strain JM109
Purification: recombinant isozyme AKR1C21 from Escherichia coli strain JM109 to homogeneity

Dhagat, U.; Carbone, V.; Chung, R.P.; Schulze-Briese, C.; Endo, S.; Hara, A.; El-Kabbani, O. Structure of 3(17)alpha-hydroxysteroid dehydrogenase (AKR1C21) holoenzyme from an orthorhombic crystal form: an insight into the bifunctionality of the enzyme (2007), Acta Crystallogr. Sect. F, 63, 825-830.
Organisms: Mus musculus
Natural substrates and products: 21-hydroxy-5beta-pregnane-3,20-dione + NADPH <=> 21-hydroxy-5beta-pregnane-20alpha-ol-3-one + NADP+; 5beta-pregnane-3alpha,20alpha-diol + NADPH + H+ <=> 5beta-pregnane-20alpha-ol-3-one + NADP+; androstenedione + NADPH + H+ <=> androsterone + NADP+
Substrates and products: a bifunctional enzyme that catalyses the oxidoreduction of the 3- and 17-hydroxy/keto groups of steroid substrates such as oestrogens, androgens and neurosteroids, 5beta-pregnane-3alpha,20alpha-diol, 21-hydroxy-5beta-pregnane-3,20-dione, and androstenedione are docked into the substrate-binding cavity and structure analysis, Lys31, Gly225 and Gly226 are important for ligand recognition and orientation in the active site, molecular-docking simulations, overview
Cofactors: NADP+ (binding structure, overview); NADPH (binding structure, overview)
Crystal structure: purified recombinant enzyme, in a AKR1C21-NADPH binary complex, hanging drop vapour diffusion method, 22°C, 18 mg/ml of protein in 0.1 M HEPES, pH 7.5, 10% PEG 6000, and 5% 2-methyl-2,4-pentanediol, mixing with an equal volume of the crystallization buffer, and equilibration against 1 ml reservoir solution, X-ray diffraction structure determination and analysis at 1.8 A resolution

Dhagat, U.; Endo, S.; Hara, A.; El-Kabbani, O. Inhibition of 3(17)alpha-hydroxysteroid dehydrogenase (AKR1C21) by aldose reductase inhibitors (2008), Bioorg. Med. Chem., 16, 3245-3254.
Organisms: Mus musculus
Natural substrates and products: the enzyme catalyses the oxidoreduction of steroid hormones such as estrogens, androgens and neurosteroids
Inhibitors (-): chrysin; fidarestat; minalrestat (inhibition pattern for AKR1C21, overview); enzyme-inhibitor complexe modelling, Tyr118 and Phe311 are important residues for inhibitor recognition and orientation in the active site of AKR1C21, overview; myricetin; quercetin (inhibition pattern for AKR1C21, overview); quercitrin; sorbinil; Tolrestat (inhibition pattern for AKR1C21, overview); zopolrestat
IC50: 0.000009 mM for fidarestat (pH 7.4, 25°C); 0.00003 mM for zopolrestat (pH 7.4, 25°C); 0.00004 mM for Tolrestat (pH 7.4, 25°C); 0.00007 mM for minalrestat (pH 7.4, 25°C); 0.00015 mM for quercitrin (pH 7.4, 25°C); 0.00091 mM for sorbinil (pH 7.4, 25°C); 0.0022 mM for quercetin (pH 7.4, 25°C); 0.0085 mM for chrysin (pH 7.4, 25°C); 0.029 mM for myricetin (pH 7.4, 25°C)
pH optimum: 7.4 (assay at)
Temperature optimum: 25 °C (assay at)

Dhagat, U.; Endo, S.; Mamiya, H.; Hara, A.; El-Kabbani, O. Structure of the G225P/G226P mutant of mouse 3(17)alpha-hydroxysteroid dehydrogenase (AKR1C21) ternary complex: implications for the binding of inhibitor and substrate (2009), Acta Crystallogr. Sect. D, 65, 257-265.
Organisms: Mus musculus
Substrates and products: 4-androstene-3,17-dione + NADPH -> ? + NADP+; 5alpha-androstan-17alpha-ol-3-one + NADP+ -> ? + NADPH; 5alpha-androstan-17beta-ol-3-one + NADP+ -> 5alpha-androstan-3,17-dione + NADPH + H+ (wild-type shows no activity with 5alpha-androstan-17beta-ol-3-one); 5alpha-androstan-3alpha-ol-17-one + NADPH -> ? + NADP+; 5alpha-pregnane-3alpha,20alpha-diol + NADP+ -> ? + NADPH; 5beta-androstan-17alpha-ol-3-one + NADP+ -> ? + NADPH; 5beta-pregnane-3alpha,20alpha-diol + NADP+ -> ? + NADPH; epitestosterone -> ? + NADPH; wild-type shows no activity with testosterone and 5alpha-androstan-17beta-ol-3-one; testosterone + NADP+ -> androst-4-en-3,17-dione + NADPH + H+ (mutant G225P/G226P, wild-type shows no activity with testosterone)
Cofactors: NADP+
Inhibitors (-): Hexoestrol
IC50: 0.00026 mM for Hexoestrol (wild-type); 0.0006 mM for Hexoestrol (mutant G225P/G226P)
KM: 0.0002 mM for 4-androstene-3,17-dione (wild-type); 0.0004 mM for 5alpha-Androstan-17alpha-ol-3-one (wild-type); 0.0004 mM for 5beta-androstan-17alpha-ol-3-one (wild-type); 0.0005 mM for 5alpha-pregnane-3alpha,20alpha-diol (wild-type); 0.0006 mM for Epitestosterone (wild-type); 0.0006 mM for 5alpha-Androstan-3alpha-ol-17-one (wild-type); 0.0006 mM for 5beta-pregnane-3alpha,20alpha-diol (wild-type); 0.0009 mM for 4-androstene-3,17-dione (mutant G225P/G226P); 0.0013 mM for 5beta-androstan-17alpha-ol-3-one (mutant G225P/G226P); 0.0029 mM for 5beta-pregnane-3alpha,20alpha-diol (mutant G225P/G226P); 0.0048 mM for 5alpha-Androstan-17alpha-ol-3-one (mutant G225P/G226P); 0.0097 mM for 5alpha-Androstan-3alpha-ol-17-one (mutant G225P/G226P); 0.018 mM for Epitestosterone (mutant G225P/G226P); 0.023 mM for testosterone (mutant G225P/G226P); 0.027 mM for 5alpha-androstan-17beta-ol-3-one (mutant G225P/G226P); 0.08 mM for 5alpha-pregnane-3alpha,20alpha-diol (mutant G225P/G226P)
kcat: 0.04 s-1 for testosterone (mutant G225P/G226P); 0.055 s-1 for 5beta-androstan-17alpha-ol-3-one (mutant G225P/G226P); 0.073 s-1 for 5alpha-Androstan-3alpha-ol-17-one (wild-type); 0.105 s-1 for 5alpha-pregnane-3alpha,20alpha-diol (wild-type); 0.1367 s-1 for 4-androstene-3,17-dione (mutant G225P/G226P); 0.14 s-1 for 5beta-androstan-17alpha-ol-3-one (wild-type); 0.145 s-1 for 5alpha-Androstan-17alpha-ol-3-one (mutant G225P/G226P); 0.15 s-1 for 5alpha-pregnane-3alpha,20alpha-diol (mutant G225P/G226P); 0.167 s-1 for 4-androstene-3,17-dione (wild-type); 0.167 s-1 for 5alpha-Androstan-17alpha-ol-3-one (wild-type); 0.183 s-1 for 5beta-pregnane-3alpha,20alpha-diol (mutant G225P/G226P); 0.2167 s-1 for 5beta-pregnane-3alpha,20alpha-diol (wild-type); 0.2167 s-1 for 5alpha-Androstan-3alpha-ol-17-one (mutant G225P/G226P); 0.25 s-1 for Epitestosterone (mutant G225P/G226P); 0.3 s-1 for Epitestosterone (wild-type); 0.383 s-1 for 5alpha-androstan-17beta-ol-3-one (mutant G225P/G226P)
Variants: G225P/G226P (reduced affinity (Km) for both 3alpha- and 17alpha-hydroxysteroid substrates by up to 160fold, shows high selectivity for 5beta-pregnane-3alpha,20alpha-diol in the oxidation of the 3alpha-hydroxy group and, conversely, broad specificity for both 17alpha- and 17beta-hydroxysteroids)
Crystal structure: double mutant G225P/G226P of AKR1C21 in complex with the coenzyme NADP+ and the inhibitor hexoestrol, by hanging-drop vapour-diffusion method, at 2.1 A resolution. Overall fold of the mutant is similar to that of wild-type, apart from the loop region lining the active-site pocket, in which the two glycines at positions 225 and 226 are mutated to prolines which have a more rigid structure, resulting in a larger substrate-binding pocket. The mutation affects the conformation of the adjoining residues Tyr224 and Trp227, resulting in a further opening up of the active-site pocket while the catalytic residues remain unaffected. The inhibitor molecule is bound to the active site with one hydroxyl group pointing towards the catalytic residues, the bulky phenyl rings and the methyl groups of hexoestrol form van der Waals contacts with Trp227, Tyr224, Tyr55 and the nicotinamide ring of NADP+
Cloning: recombinant wild-type and mutant enzymes expressed in Escherichia coli JM109
Purification: recombinant wild-type and mutant enzymes purified to homogeneity

Dhagat, U.; Endo, S.; Mamiya, H.; Hara, A.; El-Kabbani, O. Studies on a Tyr residue critical for the binding of coenzyme and substrate in mouse 3(17)alpha-hydroxysteroid dehydrogenase (AKR1C21): structure of the Y224D mutant enzyme (2010), Acta Crystallogr. Sect. D, 66, 198-204.
Organisms: Mus musculus
Substrates and products: 4-androstene-3,17-dione + NADPH + H+ <=> ? + NADP+; 5-androstene-3beta,17beta-diol + NADP+ -> ? + NADPH (no substrate for wild-type, but substrate for mutants Y224F, Y224D, Q222D); 5alpha-androstan-17alpha-ol-3-one + NADP+ -> 5alpha-androstan-3,17-dione + NADPH + H+; 5alpha-androstan-17beta-ol-3-one + NADP+ -> 5alpha-androstan-3,17-dione + NADPH + H+ (product: no substrate for wild-type, but substrate for mutants Y224F, Y224D, Q222D); 5alpha-androstan-3alpha-ol-17-one + NADPH + H+ -> 5alpha-androstan-3alpha-ol-17beta-ol + NADP+; 5alpha-androstan-3beta,17beta-diol + NADP+ -> ? + NADPH; 5alpha-androstan-3beta,17beta-diol + NADP+ -> ? + NADPH + H+; 5beta-pregnane-20alpha-ol-3-one + NADP+ <=> 5beta-pregnane-3alpha,20alpha-diol + NADPH + H+; 5beta-pregnane-3,20-dione + NADPH + H+ <=> 5beta-pregnane-3alpha-ol-20-one + NADP+; 5beta-pregnane-3alpha,20alpha-diol + NADPH + H+ <=> 5beta-pregnane-20alpha-ol-3-one + NADP+; epitestosterone + NADP+ -> testosterone + NADPH + H+; lithocholic acid + NADP+ <=> ? + NADPH + H+
KM: 0.0001 mM for lithocholic acid (wild-type, pH 7.0, 25°C); 0.0002 mM for 4-androstene-3,17-dione (wild-type, pH 7.0, 25°C); 0.0002 mM for 5beta-pregnane-20alpha-ol-3-one (wild-type, pH 7.0, 25°C); 0.0002 mM for lithocholic acid (mutant Y224F, pH 7.0, 25°C); 0.0004 mM for 5alpha-Androstan-17alpha-ol-3-one (wild-type, pH 7.0, 25°C); 0.0004 mM for 5beta-pregnane-3,20-dione (mutant Q222N, pH 7.0, 25°C); 0.0005 mM for 5beta-pregnane-3,20-dione (mutant Y224F, pH 7.0, 25°C); 0.0006 mM for 5beta-pregnane-3,20-dione (wild-type, pH 7.0, 25°C); 0.0006 mM for Epitestosterone (wild-type, pH 7.0, 25°C); 0.0006 mM for 5alpha-Androstan-3alpha-ol-17-one (wild-type, pH 7.0, 25°C); 0.0006 mM for 5beta-pregnane-3alpha,20alpha-diol (wild-type, pH 7.0, 25°C); 0.0006 mM for lithocholic acid (mutant Q222N, pH 7.0, 25°C); 0.0006 mM for 5beta-pregnane-20alpha-ol-3-one (mutant Y224F, pH 7.0, 25°C); 0.0007 mM for 5beta-pregnane-20alpha-ol-3-one (mutant Q222N, pH 7.0, 25°C); 0.0015 mM for 4-androstene-3,17-dione (mutant Y224F, pH 7.0, 25°C); 0.0018 mM for 5alpha-Androstan-3alpha-ol-17-one (mutant Y224F, pH 7.0, 25°C); 0.0032 mM for 5beta-pregnane-3alpha,20alpha-diol (mutant Y224F, pH 7.0, 25°C); 0.0034 mM for 5alpha-Androstan-3alpha-ol-17-one (mutant Q222N, pH 7.0, 25°C); 0.0038 mM for 5beta-pregnane-3alpha,20alpha-diol (mutant Q222N, pH 7.0, 25°C); 0.0047 mM for 5alpha-androstan-17beta-ol-3-one (mutant Y224F, pH 7.0, 25°C); 0.0054 mM for 5alpha-Androstan-17alpha-ol-3-one (mutant Y224F, pH 7.0, 25°C); 0.0059 mM for 4-androstene-3,17-dione (mutant Q222N, pH 7.0, 25°C); 0.0059 mM for 5beta-pregnane-3,20-dione (mutant Y224D, pH 7.0, 25°C); 0.0067 mM for lithocholic acid (mutant Y224D, pH 7.0, 25°C); 0.0078 mM for 4-androstene-3,17-dione (mutant Y224D, pH 7.0, 25°C); 0.013 mM for 5alpha-androstan-3beta,17beta-diol (mutant Y224F, pH 7.0, 25°C); 0.014 mM for 5alpha-Androstan-17alpha-ol-3-one (mutant Q222N, pH 7.0, 25°C); 0.014 mM for Epitestosterone (mutant Y224F, pH 7.0, 25°C); 0.015 mM for 5alpha-Androstan-3alpha-ol-17-one (mutant Y224D, pH 7.0, 25°C); 0.015 mM for 5beta-pregnane-20alpha-ol-3-one (mutant Y224D, pH 7.0, 25°C); 0.018 mM for 5beta-pregnane-3alpha,20alpha-diol (mutant Y224D, pH 7.0, 25°C); 0.02 mM for Epitestosterone (mutant Q222N, pH 7.0, 25°C); 0.035 mM for 5alpha-androstan-3beta,17beta-diol (mutant Y224D, pH 7.0, 25°C); 0.08 mM for 5alpha-androstan-17beta-ol-3-one (mutant Q222N, pH 7.0, 25°C); 0.096 mM for 5alpha-androstan-17beta-ol-3-one (mutant Y224D, pH 7.0, 25°C); 0.1 mM for 5alpha-androstan-3beta,17beta-diol (mutant Q222N, pH 7.0, 25°C)
kcat: 0.00167 s-1 for 5alpha-androstan-3beta,17beta-diol (mutant Y224D, pH 7.0, 25°C); 0.00217 s-1 for 5alpha-androstan-3beta,17beta-diol (mutant Y224F, pH 7.0, 25°C); 0.0025 s-1 for 5alpha-androstan-17beta-ol-3-one (mutant Y224D, pH 7.0, 25°C); 0.0027 s-1 for 5alpha-androstan-17beta-ol-3-one (mutant Y224F, pH 7.0, 25°C); 0.00367 s-1 for 5beta-pregnane-3alpha,20alpha-diol (mutant Y224D, pH 7.0, 25°C); 0.0073 s-1 for lithocholic acid (mutant Y224D, pH 7.0, 25°C); 0.0217 s-1 for 4-androstene-3,17-dione (mutant Y224D, pH 7.0, 25°C); 0.0217 s-1 for 5alpha-Androstan-3alpha-ol-17-one (mutant Y224D, pH 7.0, 25°C); 0.0367 s-1 for 5alpha-androstan-17beta-ol-3-one (mutant Q222N, pH 7.0, 25°C); 0.047 s-1 for lithocholic acid (wild-type, pH 7.0, 25°C); 0.065 s-1 for 5alpha-androstan-3beta,17beta-diol (mutant Q222N, pH 7.0, 25°C); 0.073 s-1 for 5alpha-Androstan-3alpha-ol-17-one (wild-type, pH 7.0, 25°C); 0.081 s-1 for lithocholic acid (mutant Y224F, pH 7.0, 25°C); 0.105 s-1 for lithocholic acid (mutant Q222N, pH 7.0, 25°C); 0.127 s-1 for 5alpha-Androstan-3alpha-ol-17-one (mutant Y224F, pH 7.0, 25°C); 0.167 s-1 for 4-androstene-3,17-dione (wild-type, pH 7.0, 25°C); 0.167 s-1 for 5alpha-androstan-17beta-ol-3-one (wild-type, pH 7.0, 25°C); 0.167 s-1 for 5alpha-Androstan-17alpha-ol-3-one (wild-type, pH 7.0, 25°C); 0.167 s-1 for 5alpha-androstan-3beta,17beta-diol (wild-type, pH 7.0, 25°C); 0.217 s-1 for 5beta-pregnane-3alpha,20alpha-diol (wild-type, pH 7.0, 25°C); 0.23 s-1 for Epitestosterone (mutant Q222N, pH 7.0, 25°C); 0.233 s-1 for 5alpha-Androstan-3alpha-ol-17-one (mutant Q222N, pH 7.0, 25°C); 0.25 s-1 for 5beta-pregnane-3alpha,20alpha-diol (mutant Q222N, pH 7.0, 25°C); 0.283 s-1 for 5alpha-Androstan-17alpha-ol-3-one (mutant Q222N, pH 7.0, 25°C); 0.3 s-1 for Epitestosterone (wild-type, pH 7.0, 25°C); 0.317 s-1 for 4-androstene-3,17-dione (mutant Y224F, pH 7.0, 25°C); 0.35 s-1 for 5beta-pregnane-3,20-dione (mutant Y224D, pH 7.0, 25°C); 0.383 s-1 for 5beta-pregnane-20alpha-ol-3-one (wild-type, pH 7.0, 25°C); 0.4 s-1 for 5beta-pregnane-3,20-dione (wild-type, pH 7.0, 25°C); 0.4 s-1 for 5beta-pregnane-3alpha,20alpha-diol (mutant Y224F, pH 7.0, 25°C); 0.57 s-1 for Epitestosterone (mutant Y224F, pH 7.0, 25°C); 0.617 s-1 for 4-androstene-3,17-dione (mutant Q222N, pH 7.0, 25°C); 0.867 s-1 for 5alpha-Androstan-17alpha-ol-3-one (mutant Y224F, pH 7.0, 25°C); 1.25 s-1 for 5beta-pregnane-20alpha-ol-3-one (mutant Y224D, pH 7.0, 25°C); 2.83 s-1 for 5beta-pregnane-20alpha-ol-3-one (mutant Q222N, pH 7.0, 25°C); 4 s-1 for 5beta-pregnane-3,20-dione (mutant Y224F, pH 7.0, 25°C); 4.83 s-1 for 5beta-pregnane-3,20-dione (mutant Q222N, pH 7.0, 25°C); 4.83 s-1 for 5beta-pregnane-20alpha-ol-3-one (mutant Y224F, pH 7.0, 25°C)
kcat/KM: 0.03 mM-1 s-1 for 5alpha-androstan-17beta-ol-3-one (mutant Y224D, pH 7.0, 25°C); 0.05 mM-1 s-1 for 5alpha-androstan-3beta,17beta-diol (mutant Y224D, pH 7.0, 25°C); 0.167 mM-1 s-1 for 5alpha-androstan-3beta,17beta-diol (mutant Y224F, pH 7.0, 25°C); 0.5 mM-1 s-1 for 5alpha-androstan-17beta-ol-3-one (mutant Y224F, pH 7.0, 25°C); 0.65 mM-1 s-1 for 5alpha-androstan-3beta,17beta-diol (mutant Q222N, pH 7.0, 25°C); 1 mM-1 s-1 for lithocholic acid (mutant Y224D, pH 7.0, 25°C); 1 mM-1 s-1 for 5beta-pregnane-3alpha,20alpha-diol (mutant Y224D, pH 7.0, 25°C); 1.5 mM-1 s-1 for 5alpha-Androstan-3alpha-ol-17-one (mutant Y224D, pH 7.0, 25°C); 3.3 mM-1 s-1 for 4-androstene-3,17-dione (mutant Y224D, pH 7.0, 25°C); 4.5 mM-1 s-1 for 5alpha-androstan-17beta-ol-3-one (mutant Q222N, pH 7.0, 25°C); 11.67 mM-1 s-1 for Epitestosterone (mutant Q222N, pH 7.0, 25°C); 20 mM-1 s-1 for 5alpha-Androstan-17alpha-ol-3-one (mutant Q222N, pH 7.0, 25°C); 40 mM-1 s-1 for Epitestosterone (mutant Y224F, pH 7.0, 25°C); 60 mM-1 s-1 for 5beta-pregnane-3,20-dione (mutant Y224D, pH 7.0, 25°C); 65 mM-1 s-1 for 5beta-pregnane-3alpha,20alpha-diol (mutant Q222N, pH 7.0, 25°C); 68.3 mM-1 s-1 for 5alpha-Androstan-3alpha-ol-17-one (mutant Q222N, pH 7.0, 25°C); 70 mM-1 s-1 for 5alpha-Androstan-3alpha-ol-17-one (mutant Y224F, pH 7.0, 25°C); 83 mM-1 s-1 for 5beta-pregnane-20alpha-ol-3-one (mutant Y224D, pH 7.0, 25°C); 105 mM-1 s-1 for 4-androstene-3,17-dione (mutant Q222N, pH 7.0, 25°C); 122 mM-1 s-1 for 5alpha-Androstan-3alpha-ol-17-one (wild-type, pH 7.0, 25°C); 125 mM-1 s-1 for 5beta-pregnane-3alpha,20alpha-diol (mutant Y224F, pH 7.0, 25°C); 160 mM-1 s-1 for 5alpha-Androstan-17alpha-ol-3-one (mutant Y224F, pH 7.0, 25°C); 183 mM-1 s-1 for lithocholic acid (mutant Q222N, pH 7.0, 25°C); 217 mM-1 s-1 for 4-androstene-3,17-dione (mutant Y224F, pH 7.0, 25°C); 366 mM-1 s-1 for 5beta-pregnane-3alpha,20alpha-diol (wild-type, pH 7.0, 25°C); 400 mM-1 s-1 for 5beta-pregnane-20alpha-ol-3-one (mutant Q222N, pH 7.0, 25°C); 400 mM-1 s-1 for lithocholic acid (mutant Y224F, pH 7.0, 25°C); 417 mM-1 s-1 for 5alpha-Androstan-17alpha-ol-3-one (wild-type, pH 7.0, 25°C); 467 mM-1 s-1 for lithocholic acid (wild-type, pH 7.0, 25°C); 500 mM-1 s-1 for Epitestosterone (wild-type, pH 7.0, 25°C); 667 mM-1 s-1 for 5beta-pregnane-3,20-dione (wild-type, pH 7.0, 25°C); 833 mM-1 s-1 for 4-androstene-3,17-dione (wild-type, pH 7.0, 25°C); 1200 mM-1 s-1 for 5beta-pregnane-3,20-dione (mutant Q222N, pH 7.0, 25°C); 2000 mM-1 s-1 for 5beta-pregnane-20alpha-ol-3-one (wild-type, pH 7.0, 25°C); 8000 mM-1 s-1 for 5beta-pregnane-3,20-dione (mutant Y224F, pH 7.0, 25°C); 8000 mM-1 s-1 for 5beta-pregnane-20alpha-ol-3-one (mutant Y224F, pH 7.0, 25°C)
Variants: Q222N (mutation of residue involved in forming the safety belt for binding of the coenzyme. Kinetic constants for 3-hydroxy/3-ketosteroids and 17-hydroxy/ketosteroids similar to wild type); Y224D (mutation reduces the Km value for NADP(H) by up to 80fold and completely reverses the 17alpha stereospecificity of the enzyme); Y224F (mutation of residue involved in forming the safety belt for binding of the coenzyme. Kinetic constants for 3-hydroxy/3-ketosteroids and 17-hydroxy/ketosteroids similar to wild type)
Crystal structure: Y224D mutant at 2.3 A resolution. Mutation results in a change in the conformation of the flexible loop B, including the V-shaped groove

Gajecka, M.; Otrocka-Domagala, I. Immunocytochemical expression of 3beta- and 17beta-hydroxysteroid dehydrogenase in bitch ovaries exposed to low doses of zearalenone (2013), Pol. J. Vet. Sci., 16, 55-62.
Organisms: Canis lupus familiaris, Canis lupus familiaris Beagle
Function: malfunction (suppressing effect of long-term and low-dose mycotoxin zearalenone, ZEN, intoxication on the expression of 3beta-hydroxysteroid dehydrogenase (3beta-HSD) and 17beta-hydroxysteroid dehydrogenase (17beta-HSD) in the ovaries of pre-pubertal female dogs, leading to reproductive disorders) [Canis lupus familiaris]
Expression: down-regulated (suppressing effect of long-term and low-dose mycotoxin zearalenone, ZEN, intoxication on the expression of 3beta-hydroxysteroid dehydrogenase (3beta-HSD) and 17beta-hydroxysteroid dehydrogenase (17beta-HSD) in the ovaries of pre-pubertal female dogs) [Canis lupus familiaris]
Source tissue: ovary [Canis lupus familiaris]

Enzyme: EC 1.1.1.209: 3(or 17)alpha-hydroxysteroid dehydrogenase.
Class: Oxidoreductases > Acting on the CH-OH group of donors > With NAD+ or NADP+ as acceptor
Synonyms: 3(17)alpha-hydroxysteroid dehydrogenase, 3beta- and 17beta-hydroxysteroid dehydrogenase, AKR1C21, dehydrogenase, 3(17)alpha-hydroxy steroid, More
KEGG pathways: Metabolism of xenobiotics by cytochrome P450; Microbial metabolism in diverse environments; Steroid hormone biosynthesis
MetaCyc pathways: 11-oxyandrogens biosynthesis; allopregnanolone biosynthesis; androgen biosynthesis; backdoor pathway of androgen biosynthesis; digitoxigenin biosynthesis; iso-bile acids biosynthesis II; testosterone and androsterone degradation to androstendione (aerobic)
BRENDA pathways: androgen and estrogen metabolism
Lau 1982a, Protein: emale
Lau 1982b, Protein: emale
El-Kabbani 2005, Protein: isozyme AKR1C21
El-Kabbani 2005, Names used: 3(17)alpha-hydroxysteroid dehydrogenase; AKR1C21
Dhagat 2007, Protein: Akr1c21 (Q91WR5)
Dhagat 2007, Names used: 3(17)alpha-hydroxysteroid dehydrogenase; AKR1C21
Dhagat 2008, Names used: 3(17)alpha-hydroxysteroid dehydrogenase; AKR1C21; AKR1C21 is a member of the aldo-keto reductase superfamily
Dhagat 2009, Protein: Akr1c21 (Q91WR5)
Dhagat 2009, Names used: 3(17)alpha-hydroxysteroid dehydrogenase; AKR1C21
Dhagat 2010, Protein: Akr1c21 (Q91WR5)
Gajecka 2013, Names used: 3beta- and 17beta-hydroxysteroid dehydrogenase [Canis lupus familiaris]